(5Z)-tetradec-5-enoyl-CoA (cpd35448) in ModelSEED biochemistry

formula C35H56N7O17P3S, charge -4, mass 971.845; SMILES CCCCCCCC/C=C\CCCC(=O)SCCNC(=O)CCNC(=O)[C@H](O)C(C)(C)COP(=O)([O-])OP(=O)([O-])OC[C@H]1O[C@@H](n2cnc3c(N)ncnc32)[C@H](O)[C@@H]1OP(=O)([O-])[O-]; InChIKey MRVDZOHJMLTLHJ-STFCKWFXSA-J

Synonyms: (5Z)-tetradecenoyl-CoA; (5Z)-tetradecenoyl-coenzyme A(4-); 14:1 cis-5; 14:1(n-9); cis-tetradec-5-enoyl-CoA

MetaCyc CPD-15436; ChEBI 84650

Formed in:
- 2 H2O + 2 NAD + 2 O2 + 2 CoA + cis-octadec-9-enoyl-coa => 2 NADH + 2 Acetyl-CoA + 2 H2O2 + 2 H+ + (5Z)-tetradec-5-enoyl-CoA (rxn43277)
Consumed in:
- O2 + (5Z)-tetradec-5-enoyl-CoA => H2O2 + 2-trans,5-cis-tetradecadienoyl-CoA (rxn43375)
- Acetyl-CoA + (5Z)-tetradec-5-enoyl-CoA <=> CoA + 3-oxo-(7Z)-hexadecenoyl-CoA (rxn45305)
- ETF-Oxidized + (5Z)-tetradec-5-enoyl-CoA <=> 2-trans,5-cis-tetradecadienoyl-CoA + ETF-Reduced (rxn46461)
- Carnitine + (5Z)-tetradec-5-enoyl-CoA <=> CoA + O-(5Z)-tetradecenoyl-(R)-carnitine (rxn51978)
- H+ + (5Z)-tetradec-5-enoyl-CoA + oxidized [electron-transfer flavoprotein] <=> Reduced electron-transferring flavoprotein + 2-trans,5-cis-tetradecadienoyl-CoA (rxn52467)